# Geranylgeranyl pyrophosphate synthase (Solyc07g064660.1) (Solyc07g064660.1, UniProt K4CHE5)

Organism: not recorded

## Reactions catalysed
geranylgeranyl-chlorophyll a + NADPH + Hydrogen Ion => dihydrogeranylgeranyl-chlorophyll a + NADP
dihydrogeranylgeranyl-chlorophyll a + NADPH + Hydrogen Ion => tetrahydrogeranylgeranyl-chlorophyll a + NADP
tetrahydrogeranylgeranyl-chlorophyll a + NADPH + Hydrogen Ion => Chlorophyll a + NADP